EC 2.3.1.51: 1-acylglycerol-3-phosphate O-acyltransferase

Reaction catalysed:
- a 1-acyl-sn-glycero-3-phosphate + an acyl-CoA = a 1,2-diacyl-sn-glycero-3-phosphate + CoA
Comments:
- Acyl-[acyl-carrier-protein] can also act as acyl donor.
- The animal enzyme is specific for the transfer of unsaturated fatty acyl groups.
Class: Transferases (EC 2.-.-.-) > Acyltransferases (EC 2.3.-.-) > Transferring groups other than amino-acyl groups (EC 2.3.1.-)
Rhea reactions: a 1-acyl-sn-glycero-3-phosphate + an acyl-CoA = a 1,2-diacyl-sn-glycero-3-phosphate + CoA (RHEA:19709)
Pathways recorded on its proteins:
- Phospholipid metabolism; CDP-diacylglycerol biosynthesis; CDP-diacylglycerol from sn-glycerol 3-phosphate (60)
- Lipid metabolism; phospholipid metabolism (13)
- Glycerolipid metabolism; triacylglycerol biosynthesis (7)
- Phospholipid metabolism (3)
- Glycerolipid metabolism (2)

Swiss-Prot proteins (88 in 36 organisms):
- Arabidopsis thaliana (Mouse-ear cress): At4g24160 (O22975), LPAT1 (Q8GXU8), LPAT2 (Q8LG50), LPAT3 (Q9SYC8), LPAT4 (Q8L4Y2), LPAT5 (Q9LHN4), LPEAT1 (Q8L7R3)
- Borreliella burgdorferi (strain ATCC 35210 / DSM 4680 / CIP 102532 / B31) (Borrelia burgdorferi): plsC (Q59188)
- Bos taurus (Bovine): AGPAT1 (Q95JH2), AGPAT4 (Q5E9R2)
- Brassica napus (Rape): BAT2 (Q9LLY4), LPAT2 (Q9XFW4)
- Brassica oleracea (Wild cabbage): LPAT2 (Q6IWY1)
- Caenorhabditis elegans: acl-12 (Q11087), acl-1 (Q93841), acl-2 (Q22267)
- Chlamydomonas reinhardtii (Chlamydomonas smithii): CHLREDRAFT_174358 (A8J0J0)
- Cocos nucifera (Coconut palm): Q42670
- Danio rerio (Zebrafish) (Brachydanio rerio): gpat3 (Q6DG38), agpat9l (A3KGT9), lclat1 (Q6NYV8), lpcat1 (Q1LWG4), lpcat2 (Q502J0)
- Escherichia coli (strain K12): plsC (P26647), yihG (P32129)
- Gallus gallus (Chicken): GPAT3 (Q5ZLL8), LCLAT1 (Q5F3X0), mboat2 (Q5ZKL6)
- Haemophilus influenzae (strain ATCC 51907 / DSM 11121 / KW20 / Rd): plsC (P44848)
- Helicobacter pylori (strain ATCC 700392 / 26695) (Campylobacter pylori): plsC (O25903)
- Helicobacter pylori (strain J99 / ATCC 700824) (Campylobacter pylori J99): plsC (Q9ZJN8)
- Homo sapiens (Human): ABHD5 (Q8WTS1), GPAT2 (Q6NUI2), GPAT3 (Q53EU6), LCLAT1 (Q6UWP7), MBOAT2 (Q6ZWT7), LPCAT1 (Q8NF37), LPCAT2 (Q7L5N7), AGPAT1 (Q99943), AGPAT2 (O15120), AGPAT3 (Q9NRZ7), AGPAT4 (Q9NRZ5), AGPAT5 (Q9NUQ2), PNPLA3 (Q9NST1)
- Limnanthes alba (White meadowfoam): Q42868
- Limnanthes douglasii (Douglas' meadowfoam): PLSC (Q42870)
- Macaca fascicularis (Crab-eating macaque) (Cynomolgus monkey): AGPAT4 (Q4R581)
- Mus musculus (Mouse): Abhd5 (Q9DBL9), Gpat2 (Q14DK4), Gpat3 (Q8C0N2), Lclat1 (Q3UN02), Lpcat1 (Q3TFD2), Lpcat2 (Q8BYI6), Agpat1 (O35083), Agpat2 (Q8K3K7), Agpat3 (Q9D517), Agpat4 (Q8K4X7), Agpat5 (Q9D1E8), Pnpla3 (Q91WW7)
- Mycoplasmoides genitalium (strain ATCC 33530 / DSM 19775 / NCTC 10195 / G37) (Mycoplasma genitalium): plsC (Q49402)
- Mycoplasmoides pneumoniae (strain ATCC 29342 / M129 / Subtype 1) (Mycoplasma pneumoniae): plsC (P75479)
- Neisseria gonorrhoeae: plsC (Q59601)
- Neisseria meningitidis serogroup A / serotype 4A (strain DSM 15465 / Z2491): plsC (Q9JU41)
- Neisseria meningitidis serogroup B (strain ATCC BAA-335 / MC58): plsC (Q9JZ47)
- Oryza sativa subsp. japonica (Rice): Os09g0520200 (Q0J0A4)
- Ovis aries (Sheep): AGPAT1 (Q95JH0)
- Pongo abelii (Sumatran orangutan) (Pongo pygmaeus abelii): ABHD5 (Q5RBI4), AGPAT3 (Q5RA57), AGPAT4 (Q5R757)
- Pseudomonas aeruginosa (strain ATCC 15692 / DSM 22644 / CIP 104116 / JCM 14847 / LMG 12228 / 1C / PRS 101 / PAO1): lptA (Q9I7C1)
- Rattus norvegicus (Rat): Abhd5 (Q6QA69), Gpat2 (D3ZI76), Gpat3 (Q4V8J4), Mboat2 (Q3T1J2), Lpcat1 (Q1HAQ0), Lpcat2 (P0C1Q3), Agpat4 (Q924S1)
- Saccharomyces cerevisiae (strain ATCC 204508 / S288c) (Baker's yeast): ALE1 (Q08548), ICT1 (Q12385), LOA1 (Q06508), SLC1 (P33333)
- Salmonella typhi: plsC (P0A258)
- Salmonella typhimurium (strain LT2 / SGSC1412 / ATCC 700720): plsC (P0A257)
- Schizosaccharomyces pombe (strain 972 / ATCC 24843) (Fission yeast): ale1 (O42916), vps66 (Q9US27)
- Sus scrofa (Pig): ABHD5 (Q5EE05)
- Xenopus laevis (African clawed frog): gpat3 (Q68F37)
- Zea mays (Maize): PLS1 (Q41745)
